Reaction catalysed:
- a CDP-1,2-diacyl-sn-glycerol + L-serine = a 1,2-diacyl-sn-glycero-3-phospho-L-serine + CMP + H(+)
Rhea reactions: a CDP-1,2-diacyl-sn-glycerol + L-serine = a 1,2-diacyl-sn-glycero-3-phospho-L-serine + CMP + H(+) (RHEA:16913)
Cofactors recorded on its proteins: Mn(2+) (1), Mg(2+) (1)
Pathways recorded on its proteins:
- Phospholipid metabolism; phosphatidylethanolamine biosynthesis; phosphatidylethanolamine from CDP-diacylglycerol (7)

Swiss-Prot proteins (16 in 14 organisms):
- Bacillus subtilis (strain 168): pssA (P39823)
- Encephalitozoon cuniculi (strain GB-M1) (Microsporidian parasite): PSS (Q95ZE2)
- Escherichia coli (strain K12): pssA (P23830)
- Haemophilus influenzae (strain ATCC 51907 / DSM 11121 / KW20 / Rd): pssA (P44704)
- Helicobacter pylori (strain ATCC 700392 / 26695) (Campylobacter pylori): pssA (Q48269)
- Helicobacter pylori (strain J99 / ATCC 700824) (Campylobacter pylori J99): pssA (Q9ZM68)
- Methanocaldococcus jannaschii (strain ATCC 43067 / DSM 2661 / JAL-1 / JCM 10045 / NBRC 100440) (Methanococcus jannaschii): pssA (Q58609)
- Mycobacterium bovis (strain ATCC BAA-935 / AF2122/97): pssA (P59949)
- Mycobacterium leprae (strain TN): pssA (Q9ZBM2)
- Mycobacterium tuberculosis (strain ATCC 25618 / H37Rv): pssA (P9WPG1)
- Mycobacterium tuberculosis (strain CDC 1551 / Oshkosh): pssA (P9WPG0)
- Oryza sativa subsp. japonica (Rice): PSS1 (Q0JR55), PSS2 (Q6I628), PSS3 (Q5N8Q3)
- Saccharomyces cerevisiae (strain ATCC 204508 / S288c) (Baker's yeast): CHO1 (P08456)
- Schizosaccharomyces pombe (strain 972 / ATCC 24843) (Fission yeast): pps1 (O94584)

This is EC 2.7.8.8, CDP-diacylglycerol--serine O-phosphatidyltransferase.
Other names: CDP-diglycerine-serine O-phosphatidyltransferase; phosphatidylserine synthase
Class: Transferases (EC 2.-.-.-) > Transferring phosphorus-containing groups (EC 2.7.-.-) > Transferases for other substituted phosphate groups (EC 2.7.8.-)
